diisopropylnitrosamine
Homo sapiens, Comparative Toxicogenomics Database, MeSH C017238

Interactions in context:
- CYP2A6 protein results in increased metabolism of diisopropylnitrosamine (PMID 35882637)
- [CYP2A6 protein results in increased metabolism of diisopropylnitrosamine] which results in increased expression of H2AX protein (PMID 35882637)

Effects on cell and tissue processes:
- [CYP2A6 protein results in increased metabolism of diisopropylnitrosamine] which affects DNA catabolic process, endonucleolytic, in Precursor Cells, B-Lymphoid, Cell Line, Transformed (PMID 35882637)
- [[CYP2A6 protein results in increased metabolism of diisopropylnitrosamine] which affects DNA catabolic process, endonucleolytic] which results in increased expression of H2AX protein, in Precursor Cells, B-Lymphoid, Cell Line, Transformed (PMID 35882637)
